Left side:
- (2E,6E)-farnesyl diphosphate [2-trans,6-trans-farnesyl diphosphate(3−)]: CHEBI:175763; formula C15H25O7P2, charge -3; SMILES CC(C)=CCC/C(C)=C/CC/C(C)=C/COP(=O)([O-])OP(=O)([O-])[O-]
Right side:
- beta-bisabolene [β-bisabolene]: CHEBI:49249; formula C15H24, charge 0; SMILES C=C(CCC=C(C)C)C1CC=C(C)CC1
- diphosphate [diphosphate(3−)]: CHEBI:33019; formula HO7P2, charge -3; SMILES O=P([O-])([O-])OP(=O)([O-])O
Reaction SMILES (left to right): CC(C)=CCC/C(C)=C/CC/C(C)=C/COP(=O)([O-])OP(=O)([O-])[O-]>>C=C(CCC=C(C)C)C1CC=C(C)CC1.O=P([O-])([O-])OP(=O)([O-])O
Status: approved, chemically balanced.

Enzymes curated in Swiss-Prot (4 proteins, 3 organisms):
- Santalum album (Indian sandalwood): MonoTPS1, (+)-alpha-terpineol synthase (F6M8I0; physiological direction left-to-right; experimental; PMID:18541135)
- Solanum habrochaites (Wild tomato) (Lycopersicon hirsutum): TPS14a, Sesquiterpene synthase 14a (G8H5M9; physiological direction left-to-right; experimental; PMID:21818683); TPS14b, Sesquiterpene synthase 14b (G8H5N1; physiological direction left-to-right; experimental; PMID:21818683)
- Solanum lycopersicum (Tomato) (Lycopersicon esculentum): TPS14, Sesquiterpene synthase 14 (G5CV54; physiological direction left-to-right; experimental; PMID:21813655)

Literature: PMID:21818683

These participants make up RHEA:68528: (2E,6E)-farnesyl diphosphate = beta-bisabolene + diphosphate
General form of 1 reaction(s):
- (2E,6E)-farnesyl diphosphate = (S)-beta-bisabolene + diphosphate (RHEA:28266)
